MARCH2: innate immunity interactions
Curated in InnateDB. Organism: Homo sapiens.

MARCH2 interacts with ELAVL1 (physical association; MARCH2 rna). anti bait coimmunoprecipitation, epithelial cell, cervical cancer cell line, PMID 19322201